# SIM2 (SIM bHLH transcription factor 2)

Organism: Homo sapiens
Source: TRRUST v2
Content: regulatory links found by sentence-based text mining and checked by hand

Activated targets (1):
- CASP3 (caspase 3): PMID 21729534

Repressed targets (1):
- BCL2 (BCL2 apoptosis regulator): PMID 21729534

Targets, direction not stated (1):
- PRKN (parkin RBR E3 ubiquitin protein ligase): PMID 15963499
